Pathway figure: Summary of gene expressions in photosynthesis, sugar, primary and secondary metabolisms in response to warming, elevated CO2 (eCO2) and warming + eCO2
Paper: Warming and elevated CO2 alter the transcriptomic response of maize (Zea mays L.) at the silking stage. Yulan Huang, et al. Sci Rep. 2019;9:17948. PMC6884611, F4

Caption: Summary of gene expressions in photosynthesis, sugar, primary and secondary metabolisms in response to warming, elevated CO2 (eCO2) and warming + eCO2. Annotated Genes and enzymes in the metabolic pathway are shown in green letters. C, W and CW represent eCO2, warming and eCO2 + warming, respectively.
